A drug group

## Class
- Metabolizing enzyme substrate
- DG01633  CYP3A/CYP3A4 substrate
- DG02913  CYP3A4 substrate
- DG02925  CYP3A5 substrate

The drug group described above: Doxapram
KEGG drug group DG01119

## Members
- D07873  Doxapram (INN)
- D01872  Doxapram hydrochloride (USP); Doxapram hydrochloride hydrate (JP19)  <JP/US>

## Comment
- ATC code: R07AB01
